TFAP2B (transcription factor AP-2 beta (activating enhancer binding protein 2 beta))
Signalling relations curated in SPIKE. Organism: Homo sapiens.

- Interacts with: VPS11 (IP) [PMID 16169070]; H2AC6 (IP) [PMID 16169070]; CITED2 (Y2H) [PMID 17145710]; UBE2I (Y2H) [PMID 17145710]